beta-D-glucosaminide glucosaminohydrolase
KEGG reaction R01966

Equation
D-Glucosamine + D-Glucosaminide <=> D-Glucosaminide + H2O

Compounds
- H2O (C00001, H2O)
- D-Glucosamine (C00329, C6H13NO5)
- D-Glucosaminide (C06023, C12H24N2O10(C6H11NO3)n)

Substrate-product pairs
- D-Glucosamine / D-Glucosaminide (RC00049)
- D-Glucosaminide / D-Glucosaminide (RC00049)

Pathways
- Amino sugar and nucleotide sugar metabolism (map00520)
- Metabolic pathways (map01100)

Enzymes
- exo-1,4-beta-D-glucosaminidase (EC 3.2.1.165)

Orthologs
- exo-1,4-beta-D-glucosaminidase (csxA, K15855)

Comment
- Same as: R06225
